nr0b1 (ZFIN:ZDB-GENE-070130-1)
Organism: Danio rerio
Type: Gene Ontology causal activity model

Annotated activities:
- nr0b1 acts causally upstream of or within negative regulation of male gonad development [PMID 27267667]
- nr0b1 acts causally upstream of or within multicellular organismal-level water homeostasis [PMID 16840536]